Organism: Homo sapiens

## Function
Cytokine that can act as a growth factor for activated T and NK cells, enhance the lytic activity of NK/lymphokine-activated killer cells, and stimulate the production of IFN-gamma by resting PBMC.

Enzyme or complex: IL-12 subunit p40 homodimer complex (Interleukin-12 subunit beta, IL12B, UniProt P29460)